Organism: Homo sapiens

Complexes listed under this subunit:
[this subunit] x4 [PDB; PDB:2q8t, PDB:2q8r]

Subunit: CCL14